09_16_25 CPC_metacentric_relaxed_model (Virtual Cell model, repository smgroves/VCell_Analysis)

cloned from '09_16_25 CPC_metacentric_relaxed_model' owned by user aca9pw
cloned from '06_21_25 CPC_metacentric_relaxed_model' owned by user 234.rosee
cloned from '02_24_25 CPC_metacentric_relaxed_model' owned by user aca9pw
cloned from '10_16_23_CPC_relaxed_RefModel_128x64' owned by user smgroves
cloned from '08_21_23_CPC_relaxed_RefModel_Mps1_phos_Plk1a transactiv' owned by user aca9pw
cloned from 'sam_07_31_23_CPC_model_relaxed_IX_hdiffusion_LineGeometry_.01um' owned by user sampresman
cloned from '07_31_23_CPC_model_relaxed_IX_hdiffusion_LineGeometry_.02um_dslow' owned by user aca9pw
cloned from 'sam_07_17_23_CPC_model_relaxed_IX_hdiffusion_LineGeometry_.02um' owned by user sampresman
cloned from '06_14_23_CPC_model_relaxed_IX_kpps' owned by user aca9pw

Compartments: chr; void

Species
- Haspini [chr]: initial (Haspini_ic * (((x_mid - (HasW / 2.0)) < x) && (x < (x_mid + (HasW / 2.0)))))
- Haspina [chr]: initial 0
- Plk1a [chr]: initial (Plk1_ic * Plk1a_frac)
- H3 [chr]: initial ((Histone_ic * ((y < kin_y1) || (y > kin_y2))) + ((Histone_ic * Histone_densadj) * ((y >= kin_y1) && (y <= kin_y2))))
- pH3 [chr]: initial 0
- pKnl1 [chr]: initial 0
- pKnl1_Bub1a [chr]: initial 0
- Bub1a [chr]: initial Bub1_ic
- H2A [chr]: initial ((Histone_ic * Histone_avail * ((y < kin_y1) || (y > kin_y2))) + ((Histone_ic * Histone_densadj) * ((y >= kin_y1) && (y <= kin_y2))))
- pH2A [chr]: initial 0
- Bub1a_his [chr]: initial 0
- Sgo1 [chr]: initial Sgo1_ic
- pH2A_Sgo1 [chr]: initial 0
- CPCi [chr]: initial CPCi_ic
- pH3_CPCi [chr]: initial 0
- pH2A_Sgo1_CPCi [chr]: initial 0
- CPCa [chr]: initial 0
- pH3_CPCa [chr]: initial 0
- pH2A_Sgo1_CPCa [chr]: initial 0
- Plk1i [chr]: initial (Plk1_ic * Plk1i_frac)
- Mps1i [chr]: initial (Mps1_ic * Mps1i_frac)
- pMps1i [chr]: initial 0
- Mps1a [chr]: initial (Mps1_ic * Mps1a_frac)
- pMps1a [chr]: initial 0
- Ndc80 [chr]: initial (Ndc80_availability * Ndc80_ic * (((x >= R_kin_x1) && (x <= R_kin_x2) && (y >= kin_y1) && (y <= kin_y2)) || ((x >= L_kin_x1) && (x <= L_kin_x2) && (y >= kin_y1) && (y <= kin_y2))))
- pNdc80 [chr]: initial 0
- Ndc80_Mps1i [chr]: initial 0
- Ndc80_pMps1i [chr]: initial 0
- pNdc80_Mps1i [chr]: initial 0
- pNdc80_pMps1i [chr]: initial 0
- Ndc80_Mps1a [chr]: initial 0
- Ndc80_pMps1a [chr]: initial 0
- pNdc80_Mps1a [chr]: initial 0
- pNdc80_pMps1a [chr]: initial 0
- Knl1 [chr]: initial (Knl1_ic * (((x >= R_kin_x1) && (x <= R_kin_x2) && (y >= kin_y1) && (y <= kin_y2)) || ((x >= L_kin_x1) && (x <= L_kin_x2) && (y >= kin_y1) && (y <= kin_y2))))
- Sgo1_CPCi [chr]: initial 0
- Sgo1_CPCa [chr]: initial 0
- H3_CPCi [chr]: initial 0
- H3_CPCa [chr]: initial 0
- I [chr]: initial ((Histone_ic * I_arms * ((y <= kin_y1) || (y >= kin_y2))) + ((Histone_ic * I_cent) * ((y >= kin_y1) && (y <= kin_y2))))

Reactions
1. Haspin_activation_Plk1a: Haspini [chr] => Haspina [chr]
   modifier: Plk1a [chr]
   rate = ((Vmax * Haspini) / (Km + Haspini))
   with Km = KmPlk1 uM, Vmax = (kcatPlk1 * Plk1a) uM.s-1
   in chr
2. Haspin_deactivation: Haspina [chr] => Haspini [chr]
   rate = ((Kf * Haspina) - (Kr * Haspini))
   with Kf = kpp s-1, Kr = 0 s-1
   in chr
3. H3_phos_Haspina: H3 [chr] <=> pH3 [chr]
   modifier: Haspina [chr]
   rate = ((Vmax * H3) / (Km + H3))
   with Km = 4.728 uM, Vmax = (kcat * Haspina) uM.s-1, kcat = 0.467 s-1
   in chr
4. pH3_dephos: pH3 [chr] => H3 [chr]
   rate = ((Kf * pH3) - (Kr * H3))
   with Kf = kpp s-1, Kr = 0 s-1
   in chr
5. pKnl1_Bub1a_binding: pKnl1 [chr] + Bub1a [chr] => pKnl1_Bub1a [chr]
   rate = (((Kf * pKnl1) * Bub1a) - (Kr * pKnl1_Bub1a))
   with Kf = kbind s-1.uM-1, Kr = 0 s-1
   in chr
6. H2A_phos_Bub1a_Bub1a:his_pKnl1:Bub1a: H2A [chr] <=> pH2A [chr]
   modifiers: I [chr], Bub1a [chr], Bub1a_his [chr], pKnl1_Bub1a [chr]
   rate = ((Vmax * H2A) / (Km + H2A))
   with Km = (Km_app * (1.0 + (I / ki))) uM, Vmax = (kcat * (Bub1a + Bub1a_his + pKnl1_Bub1a)) uM.s-1, kcat = kcatH2A s-1
   in chr
7. pH2A_dephos: pH2A [chr] => H2A [chr]
   rate = ((Kf * pH2A) - (Kr * H2A))
   with Kf = kpp s-1, Kr = 0 s-1
   in chr
8. pKnl1:Bub1a_unbinding: pKnl1_Bub1a [chr] => pKnl1 [chr] + Bub1a_his [chr]
   rate = ((Kf * pKnl1_Bub1a) - ((Kr * pKnl1) * Bub1a_his))
   with Kf = (kbind * Kd) s-1, Kr = 0 s-1.uM-1, Kd = 34.8 uM
   in chr
9. Bub1a:his_release: Bub1a_his [chr] => Bub1a [chr]
   rate = ((Kf * Bub1a_his) - (Kr * Bub1a))
   with Kf = (kbind * Kd) s-1, Kr = 0 s-1, Kd = 1 uM
   in chr
10. pH2A_Sgo1_binding: pH2A [chr] + Sgo1 [chr] <=> pH2A_Sgo1 [chr]
   rate = (((Kf * pH2A) * Sgo1) - (Kr * pH2A_Sgo1))
   with Kf = kbind s-1.uM-1, Kr = (Kf * KdpH2ASgo1) s-1
   in chr
11. pH3_CPCi_binding: pH3 [chr] + CPCi [chr] <=> pH3_CPCi [chr]
   rate = (((Kf * pH3) * CPCi) - (Kr * pH3_CPCi))
   with Kf = kbind s-1.uM-1, Kr = (Kf * KdpH3) s-1
   in chr
12. pH2A:Sgo1_CPCi_binding_original: pH2A_Sgo1 [chr] + CPCi [chr] <=> pH2A_Sgo1_CPCi [chr]
   rate = (((Kf * pH2A_Sgo1) * CPCi) - (Kr * pH2A_Sgo1_CPCi))
   with Kf = kbind s-1.uM-1, Kr = (Kf * KdSgo1) s-1
   in chr
13. CPC_cis_activation: CPCi [chr] <=> CPCa [chr]
   rate = ((Kf * CPCi) - (Kr * CPCa))
   with Kf = kcisCPC s-1, Kr = kpp s-1
   in chr
14. pH3:CPC_cis_activation: pH3_CPCi [chr] <=> pH3_CPCa [chr]
   rate = ((Kf * pH3_CPCi) - (Kr * pH3_CPCa))
   with Kf = kcisCPC s-1, Kr = kpp s-1
   in chr
15. pH2A:Sgo1:CPC_cis_activation: pH2A_Sgo1_CPCi [chr] <=> pH2A_Sgo1_CPCa [chr]
   rate = ((Kf * pH2A_Sgo1_CPCi) - (Kr * pH2A_Sgo1_CPCa))
   with Kf = kcisCPC s-1, Kr = kpp s-1
   in chr
16. CPC_trans_activation_panCPCa: CPCi [chr] <=> CPCa [chr]
   modifiers: H3_CPCa [chr], pH3_CPCa [chr], pH2A_Sgo1_CPCa [chr], Sgo1_CPCa [chr]
   rate = ((Vmax * CPCi) / (Km + CPCi))
   with Km = KmCPC uM, Vmax = (kcatCPC * (CPCa + H3_CPCa + pH3_CPCa + pH2A_Sgo1_CPCa + Sgo1_CPCa)) uM.s-1
   in chr
17. pH3:CPC_trans_activation_panCPCa: pH3_CPCi [chr] <=> pH3_CPCa [chr]
   modifiers: CPCa [chr], H3_CPCa [chr], pH2A_Sgo1_CPCa [chr], Sgo1_CPCa [chr]
   rate = ((Vmax * pH3_CPCi) / (Km + pH3_CPCi))
   with Km = KmCPC uM, Vmax = (kcatCPC * (CPCa + H3_CPCa + pH3_CPCa + pH2A_Sgo1_CPCa + Sgo1_CPCa)) uM.s-1
   in chr
18. pH2A:Sgo1:CPC_trans_activation_panCPCa: pH2A_Sgo1_CPCi [chr] <=> pH2A_Sgo1_CPCa [chr]
   modifiers: CPCa [chr], H3_CPCa [chr], pH3_CPCa [chr], Sgo1_CPCa [chr]
   rate = ((Vmax * pH2A_Sgo1_CPCi) / (Km + pH2A_Sgo1_CPCi))
   with Km = KmCPC uM, Vmax = (kcatCPC * (CPCa + H3_CPCa + pH3_CPCa + pH2A_Sgo1_CPCa + Sgo1_CPCa)) uM.s-1
   in chr
19. pH3_CPCa_binding: pH3 [chr] + CPCa [chr] <=> pH3_CPCa [chr]
   rate = (((Kf * pH3) * CPCa) - (Kr * pH3_CPCa))
   with Kf = kbind s-1.uM-1, Kr = (Kf * KdpH3) s-1
   in chr
20. pH2A:Sgo1_CPCa_binding_original: pH2A_Sgo1 [chr] + CPCa [chr] <=> pH2A_Sgo1_CPCa [chr]
   rate = (((Kf * pH2A_Sgo1) * CPCa) - (Kr * pH2A_Sgo1_CPCa))
   with Kf = kbind s-1.uM-1, Kr = (Kf * KdSgo1) s-1
   in chr
21. Plk1_activation_panCPCa: Plk1i [chr] <=> Plk1a [chr]
   modifiers: CPCa [chr], H3_CPCa [chr], pH3_CPCa [chr], pH2A_Sgo1_CPCa [chr], Sgo1_CPCa [chr]
   rate = ((Vmax * Plk1i) / (Km + Plk1i))
   with Km = KmCPC uM, Vmax = (kcatCPC * (CPCa + H3_CPCa + pH3_CPCa + pH2A_Sgo1_CPCa + Sgo1_CPCa)) uM.s-1
   in chr
22. Plk1_deactivation: Plk1a [chr] => Plk1i [chr]
   rate = ((Kf * Plk1a) - (Kr * Plk1i))
   with Kf = kpp s-1, Kr = 0 s-1
   in chr
23. Mps1i_phos_panCPCa: Mps1i [chr] <=> pMps1i [chr]
   modifiers: CPCa [chr], H3_CPCa [chr], pH3_CPCa [chr], pH2A_Sgo1_CPCa [chr], Sgo1_CPCa [chr]
   rate = ((Vmax * Mps1i) / (Km + Mps1i))
   with Km = KmCPC uM, Vmax = (kcatCPC * (CPCa + H3_CPCa + pH3_CPCa + pH2A_Sgo1_CPCa + Sgo1_CPCa)) uM.s-1
   in chr
24. pMps1i_dephos: pMps1i [chr] => Mps1i [chr]
   rate = ((Kf * pMps1i) - (Kr * Mps1i))
   with Kf = kpp s-1, Kr = 0 s-1
   in chr
25. Mps1a_phos_panCPCa: Mps1a [chr] <=> pMps1a [chr]
   modifiers: CPCa [chr], H3_CPCa [chr], pH3_CPCa [chr], pH2A_Sgo1_CPCa [chr], Sgo1_CPCa [chr]
   rate = ((Vmax * Mps1a) / (Km + Mps1a))
   with Km = KmCPC uM, Vmax = (kcatCPC * (CPCa + H3_CPCa + pH3_CPCa + pH2A_Sgo1_CPCa + Sgo1_CPCa)) uM.s-1
   in chr
26. pMps1a_dephos: pMps1a [chr] => Mps1a [chr]
   rate = ((Kf * pMps1a) - (Kr * Mps1a))
   with Kf = kpp s-1, Kr = 0 s-1
   in chr
27. Ndc80_phos_panCPCa: Ndc80 [chr] <=> pNdc80 [chr]
   modifiers: CPCa [chr], H3_CPCa [chr], pH3_CPCa [chr], pH2A_Sgo1_CPCa [chr], Sgo1_CPCa [chr]
   rate = ((Vmax * Ndc80) / (Km + Ndc80))
   with Km = KmCPC uM, Vmax = (kcatCPC * (CPCa + H3_CPCa + pH3_CPCa + pH2A_Sgo1_CPCa + Sgo1_CPCa)) uM.s-1
   in chr
28. pNdc80_dephos: pNdc80 [chr] => Ndc80 [chr]
   rate = ((Kf * pNdc80) - (Kr * Ndc80))
   with Kf = kppKT s-1, Kr = 0 s-1
   in chr
29. Ndc80_Mps1i_binding: Ndc80 [chr] + Mps1i [chr] <=> Ndc80_Mps1i [chr]
   rate = (((Kf * Ndc80) * Mps1i) - (Kr * Ndc80_Mps1i))
   with Kf = kbind s-1.uM-1, Kr = (Kf * KdpNdc80Mps1 * phiNdc80) s-1
   in chr
30. Ndc80_pMps1i_binding: pMps1i [chr] + Ndc80 [chr] <=> Ndc80_pMps1i [chr]
   rate = (((Kf * pMps1i) * Ndc80) - (Kr * Ndc80_pMps1i))
   with Kf = kbind s-1.uM-1, Kr = (Kf * KdpNdc80pMps1 * phiNdc80) s-1
   in chr
31. pNdc80_Mps1i_binding: pNdc80 [chr] + Mps1i [chr] <=> pNdc80_Mps1i [chr]
   rate = (((Kf * pNdc80) * Mps1i) - (Kr * pNdc80_Mps1i))
   with Kf = kbind s-1.uM-1, Kr = (Kf * KdpNdc80Mps1) s-1
   in chr
32. pNdc80_pMps1i_binding: pMps1i [chr] + pNdc80 [chr] <=> pNdc80_pMps1i [chr]
   rate = (((Kf * pMps1i) * pNdc80) - (Kr * pNdc80_pMps1i))
   with Kf = kbind s-1.uM-1, Kr = (Kf * KdpNdc80pMps1) s-1
   in chr
33. Ndc80_Mps1a_binding: Ndc80 [chr] + Mps1a [chr] <=> Ndc80_Mps1a [chr]
   rate = (((Kf * Ndc80) * Mps1a) - (Kr * Ndc80_Mps1a))
   with Kf = kbind s-1.uM-1, Kr = (Kf * KdpNdc80Mps1 * phiNdc80) s-1
   in chr
34. Ndc80_pMps1a_binding: Ndc80 [chr] + pMps1a [chr] <=> Ndc80_pMps1a [chr]
   rate = (((Kf * Ndc80) * pMps1a) - (Kr * Ndc80_pMps1a))
   with Kf = kbind s-1.uM-1, Kr = (Kf * KdpNdc80pMps1 * phiNdc80) s-1
   in chr
35. pNdc80_Mps1a_binding: pNdc80 [chr] + Mps1a [chr] <=> pNdc80_Mps1a [chr]
   rate = (((Kf * pNdc80) * Mps1a) - (Kr * pNdc80_Mps1a))
   with Kf = kbind s-1.uM-1, Kr = (Kf * KdpNdc80Mps1) s-1
   in chr
36. pNdc80_pMps1a_binding: pNdc80 [chr] + pMps1a [chr] <=> pNdc80_pMps1a [chr]
   rate = (((Kf * pNdc80) * pMps1a) - (Kr * pNdc80_pMps1a))
   with Kf = kbind s-1.uM-1, Kr = (Kf * KdpNdc80pMps1) s-1
   in chr
37. Ndc80:Mps1_cis_activation: Ndc80_Mps1i [chr] <=> Ndc80_Mps1a [chr]
   rate = ((Kf * Ndc80_Mps1i) - (Kr * Ndc80_Mps1a))
   with Kf = kcisMps1 s-1, Kr = kppKT s-1
   in chr
38. pNdc80:Mps1_cis_activation: pNdc80_Mps1i [chr] <=> pNdc80_Mps1a [chr]
   rate = ((Kf * pNdc80_Mps1i) - (Kr * pNdc80_Mps1a))
   with Kf = kcisMps1 s-1, Kr = kppKT s-1
   in chr
39. Ndc80:pMps1_cis_activation: pNdc80_pMps1i [chr] <=> pNdc80_pMps1a [chr]
   rate = ((Kf * pNdc80_pMps1i) - (Kr * pNdc80_pMps1a))
   with Kf = kcisMps1 s-1, Kr = kppKT s-1
   in chr
40. pNdc80:pMps1_cis_activation: pNdc80_pMps1i [chr] <=> pNdc80_pMps1a [chr]
   rate = ((Kf * pNdc80_pMps1i) - (Kr * pNdc80_pMps1a))
   with Kf = kcisMps1 s-1, Kr = kppKT s-1
   in chr
41. Ndc80:Mps1_trans_activation: Ndc80_Mps1i [chr] <=> Ndc80_Mps1a [chr]
   modifiers: Mps1a [chr], pMps1a [chr], Ndc80_pMps1a [chr], pNdc80_Mps1a [chr], pNdc80_pMps1a [chr]
   rate = ((Vmax * Ndc80_Mps1i) / (Km + Ndc80_Mps1i))
   with Km = KmMps1 uM, Vmax = (kcatMps1 * (Mps1a + pMps1a + Ndc80_Mps1a + Ndc80_pMps1a + pNdc80_Mps1a + pNdc80_pMps1a)) uM.s-1
   in chr
42. pNdc80:Mps1_trans_activation: pNdc80_Mps1i [chr] <=> pNdc80_Mps1a [chr]
   modifiers: Mps1a [chr], pMps1a [chr], Ndc80_Mps1a [chr], Ndc80_pMps1a [chr], pNdc80_pMps1a [chr]
   rate = ((Vmax * pNdc80_Mps1i) / (Km + pNdc80_Mps1i))
   with Km = KmMps1 uM, Vmax = (kcatMps1 * (Mps1a + pMps1a + Ndc80_Mps1a + Ndc80_pMps1a + pNdc80_Mps1a + pNdc80_pMps1a)) uM.s-1
   in chr
43. Ndc80:pMps1_trans_activation: Ndc80_pMps1i [chr] <=> Ndc80_pMps1a [chr]
   modifiers: Mps1a [chr], pMps1a [chr], Ndc80_Mps1a [chr], pNdc80_Mps1a [chr], pNdc80_pMps1a [chr]
   rate = ((Vmax * Ndc80_pMps1i) / (Km + Ndc80_pMps1i))
   with Km = KmMps1 uM, Vmax = (kcatMps1 * (Mps1a + pMps1a + Ndc80_Mps1a + Ndc80_pMps1a + pNdc80_Mps1a + pNdc80_pMps1a)) uM.s-1
   in chr
44. pNdc80:pMps1_trans_activation: pNdc80_pMps1i [chr] <=> pNdc80_pMps1a [chr]
   modifiers: Mps1a [chr], pMps1a [chr], Ndc80_Mps1a [chr], Ndc80_pMps1a [chr], pNdc80_Mps1a [chr]
   rate = ((Vmax * pNdc80_pMps1i) / (Km + pNdc80_pMps1i))
   with Km = KmMps1 uM, Vmax = (kcatMps1 * (Mps1a + pMps1a + Ndc80_Mps1a + Ndc80_pMps1a + pNdc80_Mps1a + pNdc80_pMps1a)) uM.s-1
   in chr
45. Knl1_phos_panMps1a: Knl1 [chr] <=> pKnl1 [chr]
   modifiers: Mps1a [chr], pMps1a [chr], Ndc80_Mps1a [chr], Ndc80_pMps1a [chr], pNdc80_Mps1a [chr], pNdc80_pMps1a [chr]
   rate = ((Vmax * Knl1) / (Km + Knl1))
   with Km = KmMps1 uM, Vmax = (kcatMps1 * (Mps1a + pMps1a + Ndc80_Mps1a + Ndc80_pMps1a + pNdc80_Mps1a + pNdc80_pMps1a)) uM.s-1
   in chr
46.  Knl1_dephosp: pKnl1 [chr] => Knl1 [chr]
   rate = ((Kf * pKnl1) - (Kr * Knl1))
   with Kf = kppKT s-1, Kr = 0 s-1
   in chr
47. Mps1a_input: (nothing) => Mps1a [chr]
   rate = ((kpp * (Mps1_ic * Mps1a_frac)) * input)
   in chr
48. Plk1a_input: (nothing) => Plk1a [chr]
   rate = ((kpp * (Plk1_ic * Plk1a_frac)) * input)
   in chr
49. Mps1i_cis_activation: Mps1i [chr] <=> Mps1a [chr]
   rate = ((Kf * Mps1i) - (Kr * Mps1a))
   with Kf = kcisMps1 s-1, Kr = kpp s-1
   in chr
50. pMps1_cis_activation: pMps1i [chr] <=> pMps1a [chr]
   rate = ((Kf * pMps1i) - (Kr * pMps1a))
   with Kf = kcisMps1 s-1, Kr = kpp s-1
   in chr
51. Mps1i_output: Mps1i [chr] => (nothing)
   rate = ((kpp * (Mps1_ic * Mps1a_frac)) * output)
   in chr
52. Plk1i_output: Plk1i [chr] => (nothing)
   rate = ((kpp * (Plk1_ic * Plk1a_frac)) * output)
   in chr
53. Mps1i_phos_Plk1a: Mps1i [chr] <=> pMps1i [chr]
   modifier: Plk1a [chr]
   rate = ((Vmax * Mps1i) / (Km + Mps1i))
   with Km = KmPlk1 uM, Vmax = (kcatPlk1 * Plk1a) uM.s-1
   in chr
54. Mps1a_phos_Plk1a: Mps1a [chr] <=> pMps1a [chr]
   modifier: Plk1a [chr]
   rate = ((Vmax * Mps1a) / (Km + Mps1a))
   with Km = KmPlk1 uM, Vmax = (kcatPlk1 * Plk1a) uM.s-1
   in chr
55. Mps1i_trans_activation: Mps1i [chr] <=> Mps1a [chr]
   modifiers: pMps1a [chr], Ndc80_Mps1a [chr], Ndc80_pMps1a [chr], pNdc80_Mps1a [chr], pNdc80_pMps1a [chr]
   rate = ((Vmax * Mps1i) / (Km + Mps1i))
   with Km = KmMps1 uM, Vmax = (kcatMps1 * (Mps1a + pMps1a + Ndc80_Mps1a + Ndc80_pMps1a + pNdc80_Mps1a + pNdc80_pMps1a)) uM.s-1
   in chr
56. pMps1i_trans_activation: pMps1i [chr] <=> pMps1a [chr]
   modifiers: Mps1a [chr], Ndc80_Mps1a [chr], Ndc80_pMps1a [chr], pNdc80_Mps1a [chr], pNdc80_pMps1a [chr]
   rate = ((Vmax * pMps1i) / (Km + pMps1i))
   with Km = KmMps1 uM, Vmax = (kcatMps1 * (Mps1a + pMps1a + Ndc80_Mps1a + Ndc80_pMps1a + pNdc80_Mps1a + pNdc80_pMps1a)) uM.s-1
   in chr
57. Knl1_phos_Plk1a: Knl1 [chr] <=> pKnl1 [chr]
   modifier: Plk1a [chr]
   rate = ((Vmax * Knl1) / (Km + Knl1))
   with Km = KmPlk1 uM, Vmax = (kcatPlk1 * Plk1a) uM.s-1
   in chr
58. Haspin_activation_panCPCa: Haspini [chr] <=> Haspina [chr]
   modifiers: CPCa [chr], H3_CPCa [chr], pH3_CPCa [chr], pH2A_Sgo1_CPCa [chr], Sgo1_CPCa [chr]
   rate = ((Vmax * Haspini) / (Km + Haspini))
   with Km = KmCPC uM, Vmax = (kcatCPC * (CPCa + H3_CPCa + pH3_CPCa + pH2A_Sgo1_CPCa + Sgo1_CPCa)) uM.s-1
   in chr
59. Sgo1_CPCi_binding: Sgo1 [chr] + CPCi [chr] <=> Sgo1_CPCi [chr]
   rate = (((Kf * Sgo1) * CPCi) - (Kr * Sgo1_CPCi))
   with Kf = kbind s-1.uM-1, Kr = (Kf * KdSgo1) s-1
   in chr
60. pH2A_Sgo1:CPCi_binding: Sgo1_CPCi [chr] + pH2A [chr] <=> pH2A_Sgo1_CPCi [chr]
   rate = (((Kf * Sgo1_CPCi) * pH2A) - (Kr * pH2A_Sgo1_CPCi))
   with Kf = kbind s-1.uM-1, Kr = (Kf * KdpH2ASgo1) s-1
   in chr
61. Sgo1_CPCa_binding: Sgo1 [chr] + CPCa [chr] <=> Sgo1_CPCa [chr]
   rate = (((Kf * Sgo1) * CPCa) - (Kr * Sgo1_CPCa))
   with Kf = kbind s-1.uM-1, Kr = (Kf * KdSgo1) s-1
   in chr
62. pH2A_Sgo1:CPCa_binding: pH2A [chr] + Sgo1_CPCa [chr] <=> pH2A_Sgo1_CPCa [chr]
   rate = (((Kf * pH2A) * Sgo1_CPCa) - (Kr * pH2A_Sgo1_CPCa))
   with Kf = kbind s-1.uM-1, Kr = (Kf * KdpH2ASgo1) s-1
   in chr
63. Sgo1:CPC_cis_activation: Sgo1_CPCi [chr] <=> Sgo1_CPCa [chr]
   rate = ((Kf * Sgo1_CPCi) - (Kr * Sgo1_CPCa))
   with Kf = kcisCPC s-1, Kr = kpp s-1
   in chr
64. Sgo1:CPC_trans_activation_panCPCa: Sgo1_CPCi [chr] <=> Sgo1_CPCa [chr]
   modifiers: CPCa [chr], H3_CPCa [chr], pH3_CPCa [chr], pH2A_Sgo1_CPCa [chr]
   rate = ((Vmax * Sgo1_CPCi) / (Km + Sgo1_CPCi))
   with Km = KmCPC uM, Vmax = (kcatCPC * (CPCa + H3_CPCa + pH3_CPCa + pH2A_Sgo1_CPCa + Sgo1_CPCa)) uM.s-1
   in chr
65. H3_CPCi_binding: H3 [chr] + CPCi [chr] <=> H3_CPCi [chr]
   rate = (((Kf * H3) * CPCi) - (Kr * H3_CPCi))
   with Kf = kbind s-1.uM-1, Kr = (Kf * KdH3) s-1
   in chr
66. H3:CPC_cis_activation: H3_CPCi [chr] <=> H3_CPCa [chr]
   rate = ((Kf * H3_CPCi) - (Kr * H3_CPCa))
   with Kf = kcisCPC s-1, Kr = kpp s-1
   in chr
67. H3:CPC_trans_activation_panCPCa: H3_CPCi [chr] <=> H3_CPCa [chr]
   modifiers: CPCa [chr], pH3_CPCa [chr], pH2A_Sgo1_CPCa [chr], Sgo1_CPCa [chr]
   rate = ((Vmax * H3_CPCi) / (Km + H3_CPCi))
   with Km = KmCPC uM, Vmax = (kcatCPC * (CPCa + H3_CPCa + pH3_CPCa + pH2A_Sgo1_CPCa + Sgo1_CPCa)) uM.s-1
   in chr
68. H3_CPCa_binding: H3 [chr] + CPCa [chr] <=> H3_CPCa [chr]
   rate = (((Kf * H3) * CPCa) - (Kr * H3_CPCa))
   with Kf = kbind s-1.uM-1, Kr = (Kf * KdH3) s-1
   in chr

Parameters
kpp = 0.1 s-1; Haspini_ic = 10.405 uM; Dimmob = 0 um2.s-1; Dcyt = 10 um2.s-1; Plk1_ic = 18.4032 uM; vol_ratio = (cell_vol / (chr_number * chrH * chrW * vcell_depth)); Plk1a_frac = 0.1; kcatCPC = 1.04 s-1; KmCPC = 8.39 uM; kin_y1 = ((chrH * 0.5) - (kinH * 0.5)) um; chrH = 3.2 um; chrW = 1.6 um
kinH = 0.3 um; kinW = 0.075 um; Histone_ic = 340 uM; kin_y2 = ((chrH * 0.5) + (kinH * 0.5)) um; L_kin_x2 = (x_mid - (KK_disSim / 2.0)) um; x_mid = (chrW / 2.0) um; KK_disRef = 0.6 um; R_kin_x1 = (x_mid + (KK_disSim / 2.0)) um; L_kin_x1 = (x_mid - (KK_disSim / 2.0) - kinW) um; R_kin_x2 = (x_mid + (KK_disSim / 2.0) + kinW) um; Histone_densadj = (KK_disRef / KK_disSim); Dslow = (Dapp * alpha * ((t + t_step) ^ (alpha - 1.0))) um2.s-1
HasW = 0.2 um; HasH = 3.2 um; KK_disSim = 0.6 um; kbind = 0.2 uM-1.s-1; kppKT = 0.1 s-1; MELT = 12; Knl1_ic = 234.983 uM; Sgo1_ic = 6.714 uM; KdpH3 = 0.1028 uM; CPCi_ic = 4.52 uM; kcisCPC = 7.29e-06 s-1; Plk1i_frac = (1.0 - Plk1a_frac)
Mps1_ic = 2.103 uM; Ndc80_ic = 469.965 uM; KdpNdc80Mps1 = 8.7 uM; phiNdc80 = 10; KdpNdc80pMps1 = 0.2 uM; kcisMps1 = 5e-05 s-1; kcatMps1 = 1.5833 s-1; KmMps1 = 54 uM; Mps1a_frac = 0.1; Mps1i_frac = (1.0 - Mps1a_frac); KdSgo1 = 0.0528 uM; input = 1
output = 1; cell_vol = 5479 um3; chr_number = 46; vcell_depth = 1 um; kcatPlk1 = 12 s-1; KmPlk1 = 79 uM; Bub1_ic = 4.597 uM; KdpH2ASgo1 = 0.1028 uM; Ndc80_availability = 1; KdH3 = 0.295 uM; t_step = 10 s; alpha = 0.5
Dapp = 0.001; Km_app = 10.4 uM; ki = (((Km_app * kbind) - kcatH2A) / kbind) s-1; kcatH2A = 1.71 s-1; I_arms = 0.5; I_cent = 0; Histone_avail = 0.5